Nlrp3 (MGI:MGI:2653833)
Organism: Mus musculus
Type: Gene Ontology causal activity model

Annotated activities:
- Nlrp3 acts causally upstream of or within obsolete positive regulation of cysteine-type endopeptidase activity [mutant phenotype: PMID 17008311]
- Nlrp3 acts causally upstream of or within interleukin-1 beta production (occurs in macrophage) [mutant phenotype: PMID 22753929]
- Nlrp3 acts causally upstream of or within defense response to virus [mutant phenotype: PMID 17008311]
- Nlrp3 acts causally upstream of or within NLRP3 inflammasome complex assembly [mutant phenotype: PMID 22753929]
- Nlrp3 acts causally upstream of or within interleukin-18 production [mutant phenotype: PMID 17008311]
- Nlrp3 acts causally upstream of or within acute inflammatory response (occurs in lung; occurs in macrophage) [direct assay: PMID 30248149]
- Nlrp3 acts causally upstream of or within interleukin-1 beta production (occurs in macrophage; occurs in lung) [direct assay: PMID 30248149]
- Nlrp3 acts causally upstream of or within regulation of inflammatory response [mutant phenotype: PMID 22297845]
- Nlrp3 acts causally upstream of or within interleukin-1 production [mutant phenotype: PMID 17008311]
- Nlrp3 acts causally upstream of or within positive regulation of interleukin-1 beta production [genetic interaction: PMID 22002608, PMID 23997220]
Other statements:
- Nlrp3 (part of canonical inflammasome complex (located in macrophage (part of lung))) [direct assay: PMID 30248149]